Organism: Pseudomonas aeruginosa PAO1
Location: Cytoplasmic
General function: chemotaxis, signal transduction
Specific function: signal transducer activity

Gene Ontology
Component: intracellular
Function: signal transducer activity
Process: chemotaxis; signal transduction

Protein: hypothetical protein (PA1463)